ASPP1-SAM68 complex

Organism: Homo sapiens

Subunits:
KH domain-containing, RNA-binding, signal transduction-associated protein 1 (KHDRBS1, UniProt Q07666). Recruited and tyrosine phosphorylated by several receptor systems, for example the T-cell, leptin and insulin receptors. Once phosphorylated, functions as an adapter protein in signal transduction cascades by binding to SH2 and SH3 domain-containing proteins. Role in G2-M progression in the cell cycle. Represses CBP-dependent transcriptional activation apparently by competing with other nuclear factors for binding to CBP. Also acts as a putative regulator of mRNA stability and/or translation rates and mediates mRNA nuclear export. Positively regulates the association of constitutive transport element (CTE)-containing mRNA with large polyribosomes and translation initiation. According to some authors, is not involved in the nucleocytoplasmic export of unspliced (CTE)-containing RNA species according to (PubMed:22253824).
Apoptosis-stimulating of p53 protein 1 (PPP1R13B, UniProt Q96KQ4). Regulator that plays a central role in regulation of apoptosis via its interaction with p53/TP53. Regulates TP53 by enhancing the DNA binding and transactivation function of TP53 on the promoters of proapoptotic genes in vivo.